Marseilleviridae DNA polymerase delta catalytic subunit
KEGG ortholog K26655

Functional classification:
KEGG Orthology (KO) > Not Included in Pathway or Brite > Unclassified: genetic information processing > Viral proteins
